PPP1R12B (Homo sapiens): relations recorded in Comparative Toxicogenomics Database
This database curates links between chemicals and genes. Its gene-to-gene pairs are inferred by rule, often only because both genes are linked to the same chemical, so the cited papers may not show a direct effect.

PPP1R12B has its expression controlled by PSME4 [PMID 32368861].
PPP1R12B is affected by 3,3',4,4'-tetrachlorobiphenyl [PMID 20638727]; CGP 52608 [PMID 28238834]; Delta(9)-tetrahydrocannabinol [PMID 29691375]; Vitamin E [PMID 19244175]; aflatoxin B1 [PMID 22100608, 27153756, 30157460]; benzo[a]pyrene [PMID 20064835, 27901495]; bisphenol A [PMID 25047013, 30816183, 32528016]; butanal [PMID 26079696]; copper(II) sulfate [PMID 19549813]; crocidolite asbestos [PMID 29523930]; doxorubicin [PMID 29803840]; fenfluramine [PMID 22140631]; genistein [PMID 22228119]; methyl methanesulfonate [PMID 23649840]; methylarsonous acid [PMID 24625837]; nickel atom [PMID 25583101]; niclosamide [PMID 36318118]; ozone [PMID 35430440]; rotenone [PMID 32368861]; sodium arsenite [PMID 28595984, 34032870]; tamoxifen [PMID 14699072]; triclosan [PMID 30510588]; valproic acid [PMID 37505509].
PPP1R12B is in a complex with RORA.